Glycoprotein Metabolism in Saccharomyces cerevisiae
Subsystem of OptFlux repository model iMH805_775, a genome-scale metabolic model of Saccharomyces cerevisiae. It holds 8 reactions.

1. Dolichol kinase, EC 2.7.1.108
   CTP + Dolichol <-> CDP + Dolichol phosphate + H+  (cytoplasm)

2. Dolichyl-phosphate D-mannosyltransferase, EC 2.4.1.83
   Dolichol phosphate [cytoplasm] + GDP-D-mannose [cytoplasm] <-> GDP [cytoplasm] + Dolichyl phosphate D-mannose [endoplasmic reticulum]

3. Dolichyl-phosphate-mannose--protein mannosyltransferase, endoplasmic reticular, EC 2.4.1.109
   Dolichyl phosphate D-mannose <-> Dolichol phosphate + H+ + Mannan  (endoplasmic reticulum)

4. Dolichyl-phosphate-mannose--protein mannosyltransferase, endoplasmic reticular, EC 2.4.1.109
   Dolichyl phosphate D-mannose <-> Dolichol phosphate + H+ + Mannan  (endoplasmic reticulum)

5. Dolichyl-phosphate-mannose--protein mannosyltransferase, endoplasmic reticular, EC 2.4.1.109
   Dolichyl phosphate D-mannose <-> Dolichol phosphate + H+ + Mannan  (endoplasmic reticulum)

6. Dolichyl-phosphate-mannose--protein mannosyltransferase, endoplasmic reticular, EC 2.4.1.109
   Dolichyl phosphate D-mannose <-> Dolichol phosphate + H+ + Mannan  (endoplasmic reticulum)

7. Dolichyl-phosphate-mannose--protein mannosyltransferase, endoplasmic reticular, EC 2.4.1.109
   Dolichyl phosphate D-mannose <-> Dolichol phosphate + H+ + Mannan  (endoplasmic reticulum)

8. Glycolipid 1,3-alpha-D-mannosyltransferase, Golgi apparatus
   GDP-D-mannose + beta-D-Mannosyldiacetylchitobiosyldiphosphodolichol <-> GDP + H+ + alpha-D-mannosyl-beta-D-mannosyl-diacylchitobiosyldiphosphodolichol  (Golgi)